# Cardiolipin synthase (CRD1, YDL142C, UniProt Q07560); also called CLS (part 6 of 13)

Organism: Saccharomyces cerevisiae S288C

## Metabolites
CL(12:0/14:1(9Z)/16:1(9Z)/28:1(11Z)); CL(12:0/14:1(9Z)/16:1(9Z)/28:1(9Z)); CL(12:0/14:1(9Z)/16:1(9Z)/30:0); CL(12:0/14:1(9Z)/18:0/18:0); CL(12:0/14:1(9Z)/18:0/18:1(11Z)); CL(12:0/14:1(9Z)/18:0/18:1(9Z)); CL(12:0/14:1(9Z)/18:0/20:0); CL(12:0/14:1(9Z)/18:0/20:1(11Z)); CL(12:0/14:1(9Z)/18:0/20:1(13Z)); CL(12:0/14:1(9Z)/18:0/22:0); CL(12:0/14:1(9Z)/18:0/22:1(11Z)); CL(12:0/14:1(9Z)/18:0/22:1(9Z)); CL(12:0/14:1(9Z)/18:0/24:0); CL(12:0/14:1(9Z)/18:0/24:1(11Z)); CL(12:0/14:1(9Z)/18:0/24:1(9Z)); CL(12:0/14:1(9Z)/18:0/26:0); CL(12:0/14:1(9Z)/18:0/26:1(11Z)); CL(12:0/14:1(9Z)/18:0/26:1(9Z)); CL(12:0/14:1(9Z)/18:0/28:0); CL(12:0/14:1(9Z)/18:0/28:1(11Z)); CL(12:0/14:1(9Z)/18:0/28:1(9Z)); CL(12:0/14:1(9Z)/18:1(11Z)/18:1(11Z)); CL(12:0/14:1(9Z)/18:1(11Z)/18:1(9Z)); CL(12:0/14:1(9Z)/18:1(11Z)/20:0); CL(12:0/14:1(9Z)/18:1(11Z)/20:1(11Z)); CL(12:0/14:1(9Z)/18:1(11Z)/20:1(13Z)); CL(12:0/14:1(9Z)/18:1(11Z)/22:0); CL(12:0/14:1(9Z)/18:1(11Z)/22:1(11Z)); CL(12:0/14:1(9Z)/18:1(11Z)/22:1(9Z)); CL(12:0/14:1(9Z)/18:1(11Z)/24:0); CL(12:0/14:1(9Z)/18:1(11Z)/24:1(11Z)); CL(12:0/14:1(9Z)/18:1(11Z)/24:1(9Z)); CL(12:0/14:1(9Z)/18:1(11Z)/26:0); CL(12:0/14:1(9Z)/18:1(11Z)/26:1(11Z)); CL(12:0/14:1(9Z)/18:1(11Z)/26:1(9Z)); CL(12:0/14:1(9Z)/18:1(11Z)/28:0); CL(12:0/14:1(9Z)/18:1(11Z)/28:1(11Z)); CL(12:0/14:1(9Z)/18:1(11Z)/28:1(9Z)); CL(12:0/14:1(9Z)/18:1(9Z)/18:1(11Z)); CL(12:0/14:1(9Z)/18:1(9Z)/18:1(9Z)); CL(12:0/14:1(9Z)/18:1(9Z)/20:0); CL(12:0/14:1(9Z)/18:1(9Z)/20:1(11Z)); CL(12:0/14:1(9Z)/18:1(9Z)/20:1(13Z)); CL(12:0/14:1(9Z)/18:1(9Z)/22:0); CL(12:0/14:1(9Z)/18:1(9Z)/22:1(11Z)); CL(12:0/14:1(9Z)/18:1(9Z)/22:1(9Z)); CL(12:0/14:1(9Z)/18:1(9Z)/24:0); CL(12:0/14:1(9Z)/18:1(9Z)/24:1(11Z)); CL(12:0/14:1(9Z)/18:1(9Z)/24:1(9Z)); CL(12:0/14:1(9Z)/18:1(9Z)/26:0); CL(12:0/14:1(9Z)/18:1(9Z)/26:1(11Z)); CL(12:0/14:1(9Z)/18:1(9Z)/26:1(9Z)); CL(12:0/14:1(9Z)/18:1(9Z)/28:0); CL(12:0/14:1(9Z)/18:1(9Z)/28:1(11Z)); CL(12:0/14:1(9Z)/18:1(9Z)/28:1(9Z)); CL(12:0/14:1(9Z)/20:0/20:0); CL(12:0/14:1(9Z)/20:0/20:1(11Z)); CL(12:0/14:1(9Z)/20:0/20:1(13Z)); CL(12:0/14:1(9Z)/20:0/22:0); CL(12:0/14:1(9Z)/20:0/22:1(11Z)); CL(12:0/14:1(9Z)/20:0/22:1(9Z)); CL(12:0/14:1(9Z)/20:0/24:0); CL(12:0/14:1(9Z)/20:0/24:1(11Z)); CL(12:0/14:1(9Z)/20:0/24:1(9Z)); CL(12:0/14:1(9Z)/20:0/26:0); CL(12:0/14:1(9Z)/20:0/26:1(11Z)); CL(12:0/14:1(9Z)/20:0/26:1(9Z)); CL(12:0/14:1(9Z)/20:1(11Z)/20:1(11Z)); CL(12:0/14:1(9Z)/20:1(11Z)/20:1(13Z)); CL(12:0/14:1(9Z)/20:1(11Z)/22:0); CL(12:0/14:1(9Z)/20:1(11Z)/22:1(11Z)); CL(12:0/14:1(9Z)/20:1(11Z)/22:1(9Z)); CL(12:0/14:1(9Z)/20:1(11Z)/24:0); CL(12:0/14:1(9Z)/20:1(11Z)/24:1(11Z)); CL(12:0/14:1(9Z)/20:1(11Z)/24:1(9Z)); CL(12:0/14:1(9Z)/20:1(11Z)/26:0); CL(12:0/14:1(9Z)/20:1(11Z)/26:1(11Z)); CL(12:0/14:1(9Z)/20:1(11Z)/26:1(9Z)); CL(12:0/14:1(9Z)/20:1(13Z)/20:1(11Z)); CL(12:0/14:1(9Z)/20:1(13Z)/20:1(13Z)); CL(12:0/14:1(9Z)/20:1(13Z)/22:0); CL(12:0/14:1(9Z)/20:1(13Z)/22:1(11Z)); CL(12:0/14:1(9Z)/20:1(13Z)/22:1(9Z)); CL(12:0/14:1(9Z)/20:1(13Z)/24:0); CL(12:0/14:1(9Z)/20:1(13Z)/24:1(11Z)); CL(12:0/14:1(9Z)/20:1(13Z)/24:1(9Z)); CL(12:0/14:1(9Z)/20:1(13Z)/26:0); CL(12:0/14:1(9Z)/20:1(13Z)/26:1(11Z)); CL(12:0/14:1(9Z)/20:1(13Z)/26:1(9Z)); CL(12:0/14:1(9Z)/22:0/22:0); CL(12:0/14:1(9Z)/22:0/22:1(11Z)); CL(12:0/14:1(9Z)/22:0/22:1(9Z)); CL(12:0/14:1(9Z)/22:0/24:0); CL(12:0/14:1(9Z)/22:0/24:1(11Z)); CL(12:0/14:1(9Z)/22:0/24:1(9Z)); CL(12:0/14:1(9Z)/22:1(11Z)/22:1(11Z)); CL(12:0/14:1(9Z)/22:1(11Z)/22:1(9Z)); CL(12:0/14:1(9Z)/22:1(11Z)/24:0); CL(12:0/14:1(9Z)/22:1(11Z)/24:1(11Z)); CL(12:0/14:1(9Z)/22:1(11Z)/24:1(9Z)); CL(12:0/14:1(9Z)/22:1(9Z)/22:1(11Z)); CL(12:0/14:1(9Z)/22:1(9Z)/22:1(9Z)); CL(12:0/14:1(9Z)/22:1(9Z)/24:0); CL(12:0/14:1(9Z)/22:1(9Z)/24:1(11Z)); CL(12:0/14:1(9Z)/22:1(9Z)/24:1(9Z)); CL(12:0/14:1(9Z)/23:1(11Z)/23:1(11Z)); CL(12:0/14:1(9Z)/23:1(11Z)/23:1(9Z)); CL(12:0/14:1(9Z)/23:1(9Z)/23:1(11Z)); CL(12:0/14:1(9Z)/23:1(9Z)/23:1(9Z)); CL(12:0/15:0/15:0/16:0); CL(12:0/15:0/15:0/18:0); CL(12:0/15:0/15:0/18:1(11Z)); CL(12:0/15:0/15:0/18:1(9Z)); CL(12:0/15:0/15:0/20:0); CL(12:0/15:0/15:0/20:1(11Z)); CL(12:0/15:0/15:0/20:1(13Z)); CL(12:0/15:0/15:0/22:0); CL(12:0/15:0/15:0/22:1(11Z)); CL(12:0/15:0/15:0/22:1(9Z)); CL(12:0/15:0/15:0/24:0); CL(12:0/15:0/15:0/24:1(11Z)); CL(12:0/15:0/15:0/24:1(9Z)); CL(12:0/15:0/15:0/26:0); CL(12:0/15:0/15:0/26:1(11Z)); CL(12:0/15:0/15:0/26:1(9Z)); CL(12:0/15:0/15:0/28:0); CL(12:0/15:0/15:0/28:1(11Z)); CL(12:0/15:0/15:0/28:1(9Z)); CL(12:0/15:0/15:0/30:0); CL(12:0/15:0/15:1(11Z)/18:0); CL(12:0/15:0/15:1(11Z)/18:1(11Z)); CL(12:0/15:0/15:1(11Z)/18:1(9Z)); CL(12:0/15:0/15:1(11Z)/20:0); CL(12:0/15:0/15:1(11Z)/20:1(11Z)); CL(12:0/15:0/15:1(11Z)/20:1(13Z)); CL(12:0/15:0/15:1(11Z)/22:0); CL(12:0/15:0/15:1(11Z)/22:1(11Z)); CL(12:0/15:0/15:1(11Z)/22:1(9Z)); CL(12:0/15:0/15:1(11Z)/24:0); CL(12:0/15:0/15:1(11Z)/24:1(11Z)); CL(12:0/15:0/15:1(11Z)/24:1(9Z)); CL(12:0/15:0/15:1(11Z)/26:0); CL(12:0/15:0/15:1(11Z)/26:1(11Z)); CL(12:0/15:0/15:1(11Z)/26:1(9Z)); CL(12:0/15:0/15:1(11Z)/28:0); CL(12:0/15:0/15:1(11Z)/28:1(11Z)); CL(12:0/15:0/15:1(11Z)/28:1(9Z)); CL(12:0/15:0/15:1(11Z)/30:0); CL(12:0/15:0/15:1(9Z)/18:0); CL(12:0/15:0/15:1(9Z)/18:1(11Z)); CL(12:0/15:0/15:1(9Z)/18:1(9Z)); CL(12:0/15:0/15:1(9Z)/20:0); CL(12:0/15:0/15:1(9Z)/20:1(11Z)); CL(12:0/15:0/15:1(9Z)/20:1(13Z)); CL(12:0/15:0/15:1(9Z)/22:0); CL(12:0/15:0/15:1(9Z)/22:1(11Z)); CL(12:0/15:0/15:1(9Z)/22:1(9Z)); CL(12:0/15:0/15:1(9Z)/24:0); CL(12:0/15:0/15:1(9Z)/24:1(11Z)); CL(12:0/15:0/15:1(9Z)/24:1(9Z)); CL(12:0/15:0/15:1(9Z)/26:0); CL(12:0/15:0/15:1(9Z)/26:1(11Z)); CL(12:0/15:0/15:1(9Z)/26:1(9Z)); CL(12:0/15:0/15:1(9Z)/28:0); CL(12:0/15:0/15:1(9Z)/28:1(11Z)); CL(12:0/15:0/15:1(9Z)/28:1(9Z)); CL(12:0/15:0/15:1(9Z)/30:0); CL(12:0/15:0/16:0/23:1(11Z)); CL(12:0/15:0/16:0/23:1(9Z)); CL(12:0/15:0/16:0/25:0); CL(12:0/15:0/16:0/25:1(11Z)); CL(12:0/15:0/16:0/25:1(9Z)); CL(12:0/15:0/16:0/27:0); CL(12:0/15:0/16:0/27:1(11Z)); CL(12:0/15:0/16:0/27:1(9Z)); CL(12:0/15:0/16:0/29:0); CL(12:0/15:0/16:1(11Z)/23:1(11Z)); CL(12:0/15:0/16:1(11Z)/23:1(9Z)); CL(12:0/15:0/16:1(11Z)/25:0); CL(12:0/15:0/16:1(11Z)/25:1(11Z)); CL(12:0/15:0/16:1(11Z)/25:1(9Z)); CL(12:0/15:0/16:1(11Z)/27:0); CL(12:0/15:0/16:1(11Z)/27:1(11Z)); CL(12:0/15:0/16:1(11Z)/27:1(9Z)); CL(12:0/15:0/16:1(11Z)/29:0); CL(12:0/15:0/16:1(9Z)/23:1(11Z)); CL(12:0/15:0/16:1(9Z)/23:1(9Z)); CL(12:0/15:0/16:1(9Z)/25:0); CL(12:0/15:0/16:1(9Z)/25:1(11Z)); CL(12:0/15:0/16:1(9Z)/25:1(9Z)); CL(12:0/15:0/16:1(9Z)/27:0); CL(12:0/15:0/16:1(9Z)/27:1(11Z)); CL(12:0/15:0/16:1(9Z)/27:1(9Z)); CL(12:0/15:0/16:1(9Z)/29:0); CL(12:0/15:0/18:0/23:1(11Z)); CL(12:0/15:0/18:0/23:1(9Z)); CL(12:0/15:0/18:0/25:0); CL(12:0/15:0/18:0/25:1(11Z)); CL(12:0/15:0/18:0/25:1(9Z)); CL(12:0/15:0/18:0/27:0); CL(12:0/15:0/18:0/27:1(11Z)); CL(12:0/15:0/18:0/27:1(9Z)); CL(12:0/15:0/18:1(11Z)/23:1(11Z)); CL(12:0/15:0/18:1(11Z)/23:1(9Z)); CL(12:0/15:0/18:1(11Z)/25:0); CL(12:0/15:0/18:1(11Z)/25:1(11Z)); CL(12:0/15:0/18:1(11Z)/25:1(9Z)); CL(12:0/15:0/18:1(11Z)/27:0); CL(12:0/15:0/18:1(11Z)/27:1(11Z)); CL(12:0/15:0/18:1(11Z)/27:1(9Z)); CL(12:0/15:0/18:1(9Z)/23:1(11Z)); CL(12:0/15:0/18:1(9Z)/23:1(9Z)); CL(12:0/15:0/18:1(9Z)/25:0); CL(12:0/15:0/18:1(9Z)/25:1(11Z)); CL(12:0/15:0/18:1(9Z)/25:1(9Z)); CL(12:0/15:0/18:1(9Z)/27:0); CL(12:0/15:0/18:1(9Z)/27:1(11Z)); CL(12:0/15:0/18:1(9Z)/27:1(9Z)); CL(12:0/15:0/20:0/23:1(11Z)); CL(12:0/15:0/20:0/23:1(9Z)); CL(12:0/15:0/20:0/25:0); CL(12:0/15:0/20:0/25:1(11Z)); CL(12:0/15:0/20:0/25:1(9Z)); CL(12:0/15:0/20:1(11Z)/23:1(11Z)); CL(12:0/15:0/20:1(11Z)/23:1(9Z)); CL(12:0/15:0/20:1(11Z)/25:0); CL(12:0/15:0/20:1(11Z)/25:1(11Z)); CL(12:0/15:0/20:1(11Z)/25:1(9Z)); CL(12:0/15:0/20:1(13Z)/23:1(11Z)); CL(12:0/15:0/20:1(13Z)/23:1(9Z)); CL(12:0/15:0/20:1(13Z)/25:0); CL(12:0/15:0/20:1(13Z)/25:1(11Z)); CL(12:0/15:0/20:1(13Z)/25:1(9Z)); CL(12:0/15:0/22:0/23:1(11Z)); CL(12:0/15:0/22:0/23:1(9Z)); CL(12:0/15:0/22:1(11Z)/23:1(11Z)); CL(12:0/15:0/22:1(11Z)/23:1(9Z)); CL(12:0/15:0/22:1(9Z)/23:1(11Z)); CL(12:0/15:0/22:1(9Z)/23:1(9Z)); CL(12:0/15:1(11Z)/15:1(11Z)/18:0); CL(12:0/15:1(11Z)/15:1(11Z)/18:1(11Z)); CL(12:0/15:1(11Z)/15:1(11Z)/18:1(9Z)); CL(12:0/15:1(11Z)/15:1(11Z)/20:0); CL(12:0/15:1(11Z)/15:1(11Z)/20:1(11Z)); CL(12:0/15:1(11Z)/15:1(11Z)/20:1(13Z)); CL(12:0/15:1(11Z)/15:1(11Z)/22:0); CL(12:0/15:1(11Z)/15:1(11Z)/22:1(11Z)); CL(12:0/15:1(11Z)/15:1(11Z)/22:1(9Z)); CL(12:0/15:1(11Z)/15:1(11Z)/24:0); CL(12:0/15:1(11Z)/15:1(11Z)/24:1(11Z)); CL(12:0/15:1(11Z)/15:1(11Z)/24:1(9Z)); CL(12:0/15:1(11Z)/15:1(11Z)/26:0); CL(12:0/15:1(11Z)/15:1(11Z)/26:1(11Z)); CL(12:0/15:1(11Z)/15:1(11Z)/26:1(9Z)); CL(12:0/15:1(11Z)/15:1(11Z)/28:0); CL(12:0/15:1(11Z)/15:1(11Z)/28:1(11Z)); CL(12:0/15:1(11Z)/15:1(11Z)/28:1(9Z)); CL(12:0/15:1(11Z)/15:1(11Z)/30:0); CL(12:0/15:1(11Z)/15:1(9Z)/18:0); CL(12:0/15:1(11Z)/15:1(9Z)/18:1(11Z)); CL(12:0/15:1(11Z)/15:1(9Z)/18:1(9Z)); CL(12:0/15:1(11Z)/15:1(9Z)/20:0); CL(12:0/15:1(11Z)/15:1(9Z)/20:1(11Z)); CL(12:0/15:1(11Z)/15:1(9Z)/20:1(13Z)); CL(12:0/15:1(11Z)/15:1(9Z)/22:0); CL(12:0/15:1(11Z)/15:1(9Z)/22:1(11Z)); CL(12:0/15:1(11Z)/15:1(9Z)/22:1(9Z)); CL(12:0/15:1(11Z)/15:1(9Z)/24:0); CL(12:0/15:1(11Z)/15:1(9Z)/24:1(11Z)); CL(12:0/15:1(11Z)/15:1(9Z)/24:1(9Z)); CL(12:0/15:1(11Z)/15:1(9Z)/26:0); CL(12:0/15:1(11Z)/15:1(9Z)/26:1(11Z)); CL(12:0/15:1(11Z)/15:1(9Z)/26:1(9Z)); CL(12:0/15:1(11Z)/15:1(9Z)/28:0); CL(12:0/15:1(11Z)/15:1(9Z)/28:1(11Z)); CL(12:0/15:1(11Z)/15:1(9Z)/28:1(9Z)); CL(12:0/15:1(11Z)/15:1(9Z)/30:0); CL(12:0/15:1(11Z)/16:0/23:1(11Z)); CL(12:0/15:1(11Z)/16:0/23:1(9Z)); CL(12:0/15:1(11Z)/16:0/25:0); CL(12:0/15:1(11Z)/16:0/25:1(11Z)); CL(12:0/15:1(11Z)/16:0/25:1(9Z)); CL(12:0/15:1(11Z)/16:0/27:0); CL(12:0/15:1(11Z)/16:0/27:1(11Z)); CL(12:0/15:1(11Z)/16:0/27:1(9Z)); CL(12:0/15:1(11Z)/16:0/29:0); CL(12:0/15:1(11Z)/16:1(11Z)/23:1(11Z)); CL(12:0/15:1(11Z)/16:1(11Z)/23:1(9Z)); CL(12:0/15:1(11Z)/16:1(11Z)/25:0); CL(12:0/15:1(11Z)/16:1(11Z)/25:1(11Z)); CL(12:0/15:1(11Z)/16:1(11Z)/25:1(9Z)); CL(12:0/15:1(11Z)/16:1(11Z)/27:0); CL(12:0/15:1(11Z)/16:1(11Z)/27:1(11Z)); CL(12:0/15:1(11Z)/16:1(11Z)/27:1(9Z)); CL(12:0/15:1(11Z)/16:1(11Z)/29:0); CL(12:0/15:1(11Z)/16:1(9Z)/23:1(11Z)); CL(12:0/15:1(11Z)/16:1(9Z)/23:1(9Z)); CL(12:0/15:1(11Z)/16:1(9Z)/25:0); CL(12:0/15:1(11Z)/16:1(9Z)/25:1(11Z)); CL(12:0/15:1(11Z)/16:1(9Z)/25:1(9Z)); CL(12:0/15:1(11Z)/16:1(9Z)/27:0); CL(12:0/15:1(11Z)/16:1(9Z)/27:1(11Z)); CL(12:0/15:1(11Z)/16:1(9Z)/27:1(9Z)); CL(12:0/15:1(11Z)/16:1(9Z)/29:0); CL(12:0/15:1(11Z)/18:0/23:1(11Z)); CL(12:0/15:1(11Z)/18:0/23:1(9Z)); CL(12:0/15:1(11Z)/18:0/25:0); CL(12:0/15:1(11Z)/18:0/25:1(11Z)); CL(12:0/15:1(11Z)/18:0/25:1(9Z)); CL(12:0/15:1(11Z)/18:0/27:0); CL(12:0/15:1(11Z)/18:0/27:1(11Z)); CL(12:0/15:1(11Z)/18:0/27:1(9Z)); CL(12:0/15:1(11Z)/18:1(11Z)/23:1(11Z)); CL(12:0/15:1(11Z)/18:1(11Z)/23:1(9Z)); CL(12:0/15:1(11Z)/18:1(11Z)/25:0); CL(12:0/15:1(11Z)/18:1(11Z)/25:1(11Z)); CL(12:0/15:1(11Z)/18:1(11Z)/25:1(9Z)); CL(12:0/15:1(11Z)/18:1(11Z)/27:0); CL(12:0/15:1(11Z)/18:1(11Z)/27:1(11Z)); CL(12:0/15:1(11Z)/18:1(11Z)/27:1(9Z)); CL(12:0/15:1(11Z)/18:1(9Z)/23:1(11Z)); CL(12:0/15:1(11Z)/18:1(9Z)/23:1(9Z)); CL(12:0/15:1(11Z)/18:1(9Z)/25:0); CL(12:0/15:1(11Z)/18:1(9Z)/25:1(11Z)); CL(12:0/15:1(11Z)/18:1(9Z)/25:1(9Z)); CL(12:0/15:1(11Z)/18:1(9Z)/27:0); CL(12:0/15:1(11Z)/18:1(9Z)/27:1(11Z)); CL(12:0/15:1(11Z)/18:1(9Z)/27:1(9Z)); CL(12:0/15:1(11Z)/20:0/23:1(11Z)); CL(12:0/15:1(11Z)/20:0/23:1(9Z)); CL(12:0/15:1(11Z)/20:0/25:0); CL(12:0/15:1(11Z)/20:0/25:1(11Z)); CL(12:0/15:1(11Z)/20:0/25:1(9Z)); CL(12:0/15:1(11Z)/20:1(11Z)/23:1(11Z)); CL(12:0/15:1(11Z)/20:1(11Z)/23:1(9Z)); CL(12:0/15:1(11Z)/20:1(11Z)/25:0); CL(12:0/15:1(11Z)/20:1(11Z)/25:1(11Z)); CL(12:0/15:1(11Z)/20:1(11Z)/25:1(9Z)); CL(12:0/15:1(11Z)/20:1(13Z)/23:1(11Z)); CL(12:0/15:1(11Z)/20:1(13Z)/23:1(9Z)); CL(12:0/15:1(11Z)/20:1(13Z)/25:0); CL(12:0/15:1(11Z)/20:1(13Z)/25:1(11Z)); CL(12:0/15:1(11Z)/20:1(13Z)/25:1(9Z)); CL(12:0/15:1(11Z)/22:0/23:1(11Z)); CL(12:0/15:1(11Z)/22:0/23:1(9Z)); CL(12:0/15:1(11Z)/22:1(11Z)/23:1(11Z)); CL(12:0/15:1(11Z)/22:1(11Z)/23:1(9Z)); CL(12:0/15:1(11Z)/22:1(9Z)/23:1(11Z)); CL(12:0/15:1(11Z)/22:1(9Z)/23:1(9Z)); CL(12:0/15:1(9Z)/15:1(11Z)/18:0); CL(12:0/15:1(9Z)/15:1(11Z)/18:1(11Z)); CL(12:0/15:1(9Z)/15:1(11Z)/18:1(9Z)); CL(12:0/15:1(9Z)/15:1(11Z)/20:0); CL(12:0/15:1(9Z)/15:1(11Z)/20:1(11Z)); CL(12:0/15:1(9Z)/15:1(11Z)/20:1(13Z)); CL(12:0/15:1(9Z)/15:1(11Z)/22:0); CL(12:0/15:1(9Z)/15:1(11Z)/22:1(11Z)); CL(12:0/15:1(9Z)/15:1(11Z)/22:1(9Z)); CL(12:0/15:1(9Z)/15:1(11Z)/24:0); CL(12:0/15:1(9Z)/15:1(11Z)/24:1(11Z)); CL(12:0/15:1(9Z)/15:1(11Z)/24:1(9Z)); CL(12:0/15:1(9Z)/15:1(11Z)/26:0); CL(12:0/15:1(9Z)/15:1(11Z)/26:1(11Z)); CL(12:0/15:1(9Z)/15:1(11Z)/26:1(9Z)); CL(12:0/15:1(9Z)/15:1(11Z)/28:0); CL(12:0/15:1(9Z)/15:1(11Z)/28:1(11Z)); CL(12:0/15:1(9Z)/15:1(11Z)/28:1(9Z)); CL(12:0/15:1(9Z)/15:1(11Z)/30:0); CL(12:0/15:1(9Z)/15:1(9Z)/18:0); CL(12:0/15:1(9Z)/15:1(9Z)/18:1(11Z)); CL(12:0/15:1(9Z)/15:1(9Z)/18:1(9Z)); CL(12:0/15:1(9Z)/15:1(9Z)/20:0); CL(12:0/15:1(9Z)/15:1(9Z)/20:1(11Z)); CL(12:0/15:1(9Z)/15:1(9Z)/20:1(13Z)); CL(12:0/15:1(9Z)/15:1(9Z)/22:0); CL(12:0/15:1(9Z)/15:1(9Z)/22:1(11Z)); CL(12:0/15:1(9Z)/15:1(9Z)/22:1(9Z)); CL(12:0/15:1(9Z)/15:1(9Z)/24:0); CL(12:0/15:1(9Z)/15:1(9Z)/24:1(11Z)); CL(12:0/15:1(9Z)/15:1(9Z)/24:1(9Z)); CL(12:0/15:1(9Z)/15:1(9Z)/26:0); CL(12:0/15:1(9Z)/15:1(9Z)/26:1(11Z)); CL(12:0/15:1(9Z)/15:1(9Z)/26:1(9Z)); CL(12:0/15:1(9Z)/15:1(9Z)/28:0); CL(12:0/15:1(9Z)/15:1(9Z)/28:1(11Z)); CL(12:0/15:1(9Z)/15:1(9Z)/28:1(9Z)); CL(12:0/15:1(9Z)/15:1(9Z)/30:0); CL(12:0/15:1(9Z)/16:0/23:1(11Z)); CL(12:0/15:1(9Z)/16:0/23:1(9Z)); CL(12:0/15:1(9Z)/16:0/25:0); CL(12:0/15:1(9Z)/16:0/25:1(11Z)); CL(12:0/15:1(9Z)/16:0/25:1(9Z)); CL(12:0/15:1(9Z)/16:0/27:0); CL(12:0/15:1(9Z)/16:0/27:1(11Z)); CL(12:0/15:1(9Z)/16:0/27:1(9Z)); CL(12:0/15:1(9Z)/16:0/29:0); CL(12:0/15:1(9Z)/16:1(11Z)/23:1(11Z)); CL(12:0/15:1(9Z)/16:1(11Z)/23:1(9Z)); CL(12:0/15:1(9Z)/16:1(11Z)/25:0); CL(12:0/15:1(9Z)/16:1(11Z)/25:1(11Z)); CL(12:0/15:1(9Z)/16:1(11Z)/25:1(9Z)); CL(12:0/15:1(9Z)/16:1(11Z)/27:0); CL(12:0/15:1(9Z)/16:1(11Z)/27:1(11Z)); CL(12:0/15:1(9Z)/16:1(11Z)/27:1(9Z)); CL(12:0/15:1(9Z)/16:1(11Z)/29:0); CL(12:0/15:1(9Z)/16:1(9Z)/23:1(11Z)); CL(12:0/15:1(9Z)/16:1(9Z)/23:1(9Z)); CL(12:0/15:1(9Z)/16:1(9Z)/25:0); CL(12:0/15:1(9Z)/16:1(9Z)/25:1(11Z)); CL(12:0/15:1(9Z)/16:1(9Z)/25:1(9Z)); CL(12:0/15:1(9Z)/16:1(9Z)/27:0); CL(12:0/15:1(9Z)/16:1(9Z)/27:1(11Z)); CL(12:0/15:1(9Z)/16:1(9Z)/27:1(9Z)); CL(12:0/15:1(9Z)/16:1(9Z)/29:0); CL(12:0/15:1(9Z)/18:0/23:1(11Z)); CL(12:0/15:1(9Z)/18:0/23:1(9Z)); CL(12:0/15:1(9Z)/18:0/25:0); CL(12:0/15:1(9Z)/18:0/25:1(11Z)); CL(12:0/15:1(9Z)/18:0/25:1(9Z)); CL(12:0/15:1(9Z)/18:0/27:0); CL(12:0/15:1(9Z)/18:0/27:1(11Z)); CL(12:0/15:1(9Z)/18:0/27:1(9Z)); CL(12:0/15:1(9Z)/18:1(11Z)/23:1(11Z)); CL(12:0/15:1(9Z)/18:1(11Z)/23:1(9Z)); CL(12:0/15:1(9Z)/18:1(11Z)/25:0); CL(12:0/15:1(9Z)/18:1(11Z)/25:1(11Z)); CL(12:0/15:1(9Z)/18:1(11Z)/25:1(9Z)); CL(12:0/15:1(9Z)/18:1(11Z)/27:0); CL(12:0/15:1(9Z)/18:1(11Z)/27:1(11Z)); CL(12:0/15:1(9Z)/18:1(11Z)/27:1(9Z)); CL(12:0/15:1(9Z)/18:1(9Z)/23:1(11Z)); CL(12:0/15:1(9Z)/18:1(9Z)/23:1(9Z)); CL(12:0/15:1(9Z)/18:1(9Z)/25:0); CL(12:0/15:1(9Z)/18:1(9Z)/25:1(11Z)); CL(12:0/15:1(9Z)/18:1(9Z)/25:1(9Z)); CL(12:0/15:1(9Z)/18:1(9Z)/27:0); CL(12:0/15:1(9Z)/18:1(9Z)/27:1(11Z)); CL(12:0/15:1(9Z)/18:1(9Z)/27:1(9Z)); CL(12:0/15:1(9Z)/20:0/23:1(11Z)); CL(12:0/15:1(9Z)/20:0/23:1(9Z)); CL(12:0/15:1(9Z)/20:0/25:0); CL(12:0/15:1(9Z)/20:0/25:1(11Z)); CL(12:0/15:1(9Z)/20:0/25:1(9Z)); CL(12:0/15:1(9Z)/20:1(11Z)/23:1(11Z)); CL(12:0/15:1(9Z)/20:1(11Z)/23:1(9Z)); CL(12:0/15:1(9Z)/20:1(11Z)/25:0); CL(12:0/15:1(9Z)/20:1(11Z)/25:1(11Z)); CL(12:0/15:1(9Z)/20:1(11Z)/25:1(9Z)); CL(12:0/15:1(9Z)/20:1(13Z)/23:1(11Z)); CL(12:0/15:1(9Z)/20:1(13Z)/23:1(9Z)); CL(12:0/15:1(9Z)/20:1(13Z)/25:0); CL(12:0/15:1(9Z)/20:1(13Z)/25:1(11Z)); CL(12:0/15:1(9Z)/20:1(13Z)/25:1(9Z)); CL(12:0/15:1(9Z)/22:0/23:1(11Z)); CL(12:0/15:1(9Z)/22:0/23:1(9Z)); CL(12:0/15:1(9Z)/22:1(11Z)/23:1(11Z)); CL(12:0/15:1(9Z)/22:1(11Z)/23:1(9Z)); CL(12:0/15:1(9Z)/22:1(9Z)/23:1(11Z)); CL(12:0/15:1(9Z)/22:1(9Z)/23:1(9Z)); CL(12:0/16:0/16:0/16:0); CL(12:0/16:0/16:0/16:1(11Z)); CL(12:0/16:0/16:0/16:1(9Z)); CL(12:0/16:0/16:0/18:0); CL(12:0/16:0/16:0/18:1(11Z)); CL(12:0/16:0/16:0/18:1(9Z)); CL(12:0/16:0/16:0/20:0); CL(12:0/16:0/16:0/20:1(11Z)); CL(12:0/16:0/16:0/20:1(13Z)); CL(12:0/16:0/16:0/22:0); CL(12:0/16:0/16:0/22:1(11Z)); CL(12:0/16:0/16:0/22:1(9Z)); CL(12:0/16:0/16:0/24:0); CL(12:0/16:0/16:0/24:1(11Z)); CL(12:0/16:0/16:0/24:1(9Z)); CL(12:0/16:0/16:0/26:0); CL(12:0/16:0/16:0/26:1(11Z)); CL(12:0/16:0/16:0/26:1(9Z)); CL(12:0/16:0/16:0/28:0); CL(12:0/16:0/16:0/28:1(11Z)); CL(12:0/16:0/16:0/28:1(9Z)); CL(12:0/16:0/16:1(11Z)/16:1(11Z)); CL(12:0/16:0/16:1(11Z)/16:1(9Z)); CL(12:0/16:0/16:1(11Z)/18:0); CL(12:0/16:0/16:1(11Z)/18:1(11Z)); CL(12:0/16:0/16:1(11Z)/18:1(9Z)); CL(12:0/16:0/16:1(11Z)/20:0); CL(12:0/16:0/16:1(11Z)/20:1(11Z)); CL(12:0/16:0/16:1(11Z)/20:1(13Z)); CL(12:0/16:0/16:1(11Z)/22:0); CL(12:0/16:0/16:1(11Z)/22:1(11Z)); CL(12:0/16:0/16:1(11Z)/22:1(9Z)); CL(12:0/16:0/16:1(11Z)/24:0); CL(12:0/16:0/16:1(11Z)/24:1(11Z)); CL(12:0/16:0/16:1(11Z)/24:1(9Z)); CL(12:0/16:0/16:1(11Z)/26:0); CL(12:0/16:0/16:1(11Z)/26:1(11Z)); CL(12:0/16:0/16:1(11Z)/26:1(9Z)); CL(12:0/16:0/16:1(11Z)/28:0); CL(12:0/16:0/16:1(11Z)/28:1(11Z)); CL(12:0/16:0/16:1(11Z)/28:1(9Z)); CL(12:0/16:0/16:1(9Z)/16:1(11Z)); CL(12:0/16:0/16:1(9Z)/16:1(9Z)); CL(12:0/16:0/16:1(9Z)/18:0); CL(12:0/16:0/16:1(9Z)/18:1(11Z)); CL(12:0/16:0/16:1(9Z)/18:1(9Z)); CL(12:0/16:0/16:1(9Z)/20:0); CL(12:0/16:0/16:1(9Z)/20:1(11Z)); CL(12:0/16:0/16:1(9Z)/20:1(13Z)); CL(12:0/16:0/16:1(9Z)/22:0); CL(12:0/16:0/16:1(9Z)/22:1(11Z)); CL(12:0/16:0/16:1(9Z)/22:1(9Z)); CL(12:0/16:0/16:1(9Z)/24:0); CL(12:0/16:0/16:1(9Z)/24:1(11Z)); CL(12:0/16:0/16:1(9Z)/24:1(9Z)); CL(12:0/16:0/16:1(9Z)/26:0); CL(12:0/16:0/16:1(9Z)/26:1(11Z)); CL(12:0/16:0/16:1(9Z)/26:1(9Z)); CL(12:0/16:0/16:1(9Z)/28:0); CL(12:0/16:0/16:1(9Z)/28:1(11Z)); CL(12:0/16:0/16:1(9Z)/28:1(9Z)); CL(12:0/16:0/18:0/18:0); CL(12:0/16:0/18:0/18:1(11Z)); CL(12:0/16:0/18:0/18:1(9Z)); CL(12:0/16:0/18:0/20:0); CL(12:0/16:0/18:0/20:1(11Z)); CL(12:0/16:0/18:0/20:1(13Z)); CL(12:0/16:0/18:0/22:0); CL(12:0/16:0/18:0/22:1(11Z)); CL(12:0/16:0/18:0/22:1(9Z)); CL(12:0/16:0/18:0/24:0); CL(12:0/16:0/18:0/24:1(11Z)); CL(12:0/16:0/18:0/24:1(9Z)); CL(12:0/16:0/18:0/26:0); CL(12:0/16:0/18:0/26:1(11Z)); CL(12:0/16:0/18:0/26:1(9Z)); CL(12:0/16:0/18:1(11Z)/18:1(11Z)); CL(12:0/16:0/18:1(11Z)/18:1(9Z)); CL(12:0/16:0/18:1(11Z)/20:0); CL(12:0/16:0/18:1(11Z)/20:1(11Z)); CL(12:0/16:0/18:1(11Z)/20:1(13Z)); CL(12:0/16:0/18:1(11Z)/22:0); CL(12:0/16:0/18:1(11Z)/22:1(11Z)); CL(12:0/16:0/18:1(11Z)/22:1(9Z)); CL(12:0/16:0/18:1(11Z)/24:0); CL(12:0/16:0/18:1(11Z)/24:1(11Z)); CL(12:0/16:0/18:1(11Z)/24:1(9Z)); CL(12:0/16:0/18:1(11Z)/26:0); CL(12:0/16:0/18:1(11Z)/26:1(11Z)); CL(12:0/16:0/18:1(11Z)/26:1(9Z)); CL(12:0/16:0/18:1(9Z)/18:1(11Z)); CL(12:0/16:0/18:1(9Z)/18:1(9Z)); CL(12:0/16:0/18:1(9Z)/20:0); CL(12:0/16:0/18:1(9Z)/20:1(11Z)); CL(12:0/16:0/18:1(9Z)/20:1(13Z)); CL(12:0/16:0/18:1(9Z)/22:0); CL(12:0/16:0/18:1(9Z)/22:1(11Z)); CL(12:0/16:0/18:1(9Z)/22:1(9Z)); CL(12:0/16:0/18:1(9Z)/24:0); CL(12:0/16:0/18:1(9Z)/24:1(11Z)); CL(12:0/16:0/18:1(9Z)/24:1(9Z)); CL(12:0/16:0/18:1(9Z)/26:0); CL(12:0/16:0/18:1(9Z)/26:1(11Z)); CL(12:0/16:0/18:1(9Z)/26:1(9Z)); CL(12:0/16:0/20:0/20:0); CL(12:0/16:0/20:0/20:1(11Z)); CL(12:0/16:0/20:0/20:1(13Z)); CL(12:0/16:0/20:0/22:0); CL(12:0/16:0/20:0/22:1(11Z)); CL(12:0/16:0/20:0/22:1(9Z)); CL(12:0/16:0/20:0/24:0); CL(12:0/16:0/20:0/24:1(11Z)); CL(12:0/16:0/20:0/24:1(9Z)); CL(12:0/16:0/20:1(11Z)/20:1(11Z)); CL(12:0/16:0/20:1(11Z)/20:1(13Z)); CL(12:0/16:0/20:1(11Z)/22:0); CL(12:0/16:0/20:1(11Z)/22:1(11Z)); CL(12:0/16:0/20:1(11Z)/22:1(9Z)); CL(12:0/16:0/20:1(11Z)/24:0); CL(12:0/16:0/20:1(11Z)/24:1(11Z)); CL(12:0/16:0/20:1(11Z)/24:1(9Z)); CL(12:0/16:0/20:1(13Z)/20:1(11Z)); CL(12:0/16:0/20:1(13Z)/20:1(13Z)); CL(12:0/16:0/20:1(13Z)/22:0); CL(12:0/16:0/20:1(13Z)/22:1(11Z)); CL(12:0/16:0/20:1(13Z)/22:1(9Z)); CL(12:0/16:0/20:1(13Z)/24:0); CL(12:0/16:0/20:1(13Z)/24:1(11Z)); CL(12:0/16:0/20:1(13Z)/24:1(9Z)); CL(12:0/16:0/22:0/22:0); CL(12:0/16:0/22:0/22:1(11Z)); CL(12:0/16:0/22:0/22:1(9Z)); CL(12:0/16:0/22:1(11Z)/22:1(11Z)); CL(12:0/16:0/22:1(11Z)/22:1(9Z)); CL(12:0/16:0/22:1(9Z)/22:1(11Z)); CL(12:0/16:0/22:1(9Z)/22:1(9Z)); CL(12:0/16:1(11Z)/16:1(11Z)/16:1(11Z)); CL(12:0/16:1(11Z)/16:1(11Z)/16:1(9Z)); CL(12:0/16:1(11Z)/16:1(11Z)/18:0); CL(12:0/16:1(11Z)/16:1(11Z)/18:1(11Z)); CL(12:0/16:1(11Z)/16:1(11Z)/18:1(9Z)); CL(12:0/16:1(11Z)/16:1(11Z)/20:0); CL(12:0/16:1(11Z)/16:1(11Z)/20:1(11Z)); CL(12:0/16:1(11Z)/16:1(11Z)/20:1(13Z)); CL(12:0/16:1(11Z)/16:1(11Z)/22:0); CL(12:0/16:1(11Z)/16:1(11Z)/22:1(11Z)); CL(12:0/16:1(11Z)/16:1(11Z)/22:1(9Z)); CL(12:0/16:1(11Z)/16:1(11Z)/24:0); CL(12:0/16:1(11Z)/16:1(11Z)/24:1(11Z)); CL(12:0/16:1(11Z)/16:1(11Z)/24:1(9Z)); CL(12:0/16:1(11Z)/16:1(11Z)/26:0); CL(12:0/16:1(11Z)/16:1(11Z)/26:1(11Z)); CL(12:0/16:1(11Z)/16:1(11Z)/26:1(9Z)); CL(12:0/16:1(11Z)/16:1(11Z)/28:0); CL(12:0/16:1(11Z)/16:1(11Z)/28:1(11Z)); CL(12:0/16:1(11Z)/16:1(11Z)/28:1(9Z)); CL(12:0/16:1(11Z)/16:1(9Z)/16:1(11Z)); CL(12:0/16:1(11Z)/16:1(9Z)/16:1(9Z)); CL(12:0/16:1(11Z)/16:1(9Z)/18:0); CL(12:0/16:1(11Z)/16:1(9Z)/18:1(11Z)); CL(12:0/16:1(11Z)/16:1(9Z)/18:1(9Z)); CL(12:0/16:1(11Z)/16:1(9Z)/20:0); CL(12:0/16:1(11Z)/16:1(9Z)/20:1(11Z)); CL(12:0/16:1(11Z)/16:1(9Z)/20:1(13Z)); CL(12:0/16:1(11Z)/16:1(9Z)/22:0); CL(12:0/16:1(11Z)/16:1(9Z)/22:1(11Z)); CL(12:0/16:1(11Z)/16:1(9Z)/22:1(9Z)); CL(12:0/16:1(11Z)/16:1(9Z)/24:0); CL(12:0/16:1(11Z)/16:1(9Z)/24:1(11Z)); CL(12:0/16:1(11Z)/16:1(9Z)/24:1(9Z)); CL(12:0/16:1(11Z)/16:1(9Z)/26:0); CL(12:0/16:1(11Z)/16:1(9Z)/26:1(11Z)); CL(12:0/16:1(11Z)/16:1(9Z)/26:1(9Z)); CL(12:0/16:1(11Z)/16:1(9Z)/28:0); CL(12:0/16:1(11Z)/16:1(9Z)/28:1(11Z)); CL(12:0/16:1(11Z)/16:1(9Z)/28:1(9Z)); CL(12:0/16:1(11Z)/18:0/18:0); CL(12:0/16:1(11Z)/18:0/18:1(11Z)); CL(12:0/16:1(11Z)/18:0/18:1(9Z)); CL(12:0/16:1(11Z)/18:0/20:0); CL(12:0/16:1(11Z)/18:0/20:1(11Z)); CL(12:0/16:1(11Z)/18:0/20:1(13Z)); CL(12:0/16:1(11Z)/18:0/22:0); CL(12:0/16:1(11Z)/18:0/22:1(11Z)); CL(12:0/16:1(11Z)/18:0/22:1(9Z)); CL(12:0/16:1(11Z)/18:0/24:0); CL(12:0/16:1(11Z)/18:0/24:1(11Z)); CL(12:0/16:1(11Z)/18:0/24:1(9Z)); CL(12:0/16:1(11Z)/18:0/26:0); CL(12:0/16:1(11Z)/18:0/26:1(11Z)); CL(12:0/16:1(11Z)/18:0/26:1(9Z)); CL(12:0/16:1(11Z)/18:1(11Z)/18:1(11Z)); CL(12:0/16:1(11Z)/18:1(11Z)/18:1(9Z)); CL(12:0/16:1(11Z)/18:1(11Z)/20:0); CL(12:0/16:1(11Z)/18:1(11Z)/20:1(11Z)); CL(12:0/16:1(11Z)/18:1(11Z)/20:1(13Z)); CL(12:0/16:1(11Z)/18:1(11Z)/22:0); CL(12:0/16:1(11Z)/18:1(11Z)/22:1(11Z)); CL(12:0/16:1(11Z)/18:1(11Z)/22:1(9Z)); CL(12:0/16:1(11Z)/18:1(11Z)/24:0); CL(12:0/16:1(11Z)/18:1(11Z)/24:1(11Z)); CL(12:0/16:1(11Z)/18:1(11Z)/24:1(9Z)); CL(12:0/16:1(11Z)/18:1(11Z)/26:0); CL(12:0/16:1(11Z)/18:1(11Z)/26:1(11Z)); CL(12:0/16:1(11Z)/18:1(11Z)/26:1(9Z)); CL(12:0/16:1(11Z)/18:1(9Z)/18:1(11Z)); CL(12:0/16:1(11Z)/18:1(9Z)/18:1(9Z)); CL(12:0/16:1(11Z)/18:1(9Z)/20:0); CL(12:0/16:1(11Z)/18:1(9Z)/20:1(11Z)); CL(12:0/16:1(11Z)/18:1(9Z)/20:1(13Z)); CL(12:0/16:1(11Z)/18:1(9Z)/22:0); CL(12:0/16:1(11Z)/18:1(9Z)/22:1(11Z)); CL(12:0/16:1(11Z)/18:1(9Z)/22:1(9Z)); CL(12:0/16:1(11Z)/18:1(9Z)/24:0); CL(12:0/16:1(11Z)/18:1(9Z)/24:1(11Z)); CL(12:0/16:1(11Z)/18:1(9Z)/24:1(9Z)); CL(12:0/16:1(11Z)/18:1(9Z)/26:0); CL(12:0/16:1(11Z)/18:1(9Z)/26:1(11Z)); CL(12:0/16:1(11Z)/18:1(9Z)/26:1(9Z)); CL(12:0/16:1(11Z)/20:0/20:0); CL(12:0/16:1(11Z)/20:0/20:1(11Z))